Mta2: innate immunity interactions
Curated in InnateDB. Organism: Mus musculus.

Cpa3 interacts with Mta2 (physical association; Cpa3 dna). chromatin immunoprecipitation assay, stem cell, embryonic stem cell line, PMID 20065294
Mta2 interacts with Ms4a2 (physical association; Ms4a2 dna). chromatin immunoprecipitation assay, stem cell, embryonic stem cell line, PMID 20065294